Organism: Xylella fastidiosa (strain M23)

Sub-pathway: isopentenyl diphosphate from 1-deoxy-D-xylulose 5-phosphate
Step 1 of 6: 1-deoxy-D-xylulose 5-phosphate reductoisomerase, gene dxr (XfasM23_0324), UniProt B2I7P4, EC 1.1.1.267
  1-deoxy-D-xylulose 5-phosphate + NADPH + H(+) => 2-C-methyl-D-erythritol 4-phosphate + NADP(+) [RHEA:13717]
  Cofactors: Mg(2+), Mn(2+)
  Function: Catalyzes the NADPH-dependent rearrangement and reduction of 1-deoxy-D-xylulose-5-phosphate (DXP) to 2-C-methyl-D-erythritol 4-phosphate (MEP).
  Evidence for the pathway: by sequence model
Step 2 of 6: 2-C-methyl-D-erythritol 4-phosphate cytidylyltransferase, gene ispD (XfasM23_0570), UniProt B2I939, EC 2.7.7.60
  2-C-methyl-D-erythritol 4-phosphate + CTP + H(+) = 4-CDP-2-C-methyl-D-erythritol + diphosphate [RHEA:13429]
  Evidence for the pathway: by sequence model
Step 6 of 6: 4-hydroxy-3-methylbut-2-enyl diphosphate reductase, gene ispH (XfasM23_1519), UniProt B2I6V0, EC 1.17.7.4
  isopentenyl diphosphate + 2 oxidized [2Fe-2S]-[ferredoxin] + H2O = (2E)-4-hydroxy-3-methylbut-2-enyl diphosphate + 2 reduced [2Fe-2S]-[ferredoxin] + 2 H(+) [RHEA:24488]
  dimethylallyl diphosphate + 2 oxidized [2Fe-2S]-[ferredoxin] + H2O = (2E)-4-hydroxy-3-methylbut-2-enyl diphosphate + 2 reduced [2Fe-2S]-[ferredoxin] + 2 H(+) [RHEA:24825]
  Cofactors: [4Fe-4S] cluster
  Evidence for the pathway: by sequence model

Pathway: isopentenyl diphosphate biosynthesis via DXP pathway (isoprenoid biosynthesis) in Xylella fastidiosa (strain M23).
